Reactions and enzymes of one metabolic pathway
-  (EC 2.5.1); geranylgeranyl diphosphate synthase (EC 2.5.1.29) [Homo sapiens GGPS1; Mus musculus Ggps1; Saccharomyces cerevisiae S288C BTS1; Arabidopsis thaliana GGPPS1, GGPPS2, GGPP3, GGPP4, GGPP6, At2g18620, At3g14510, GGPPS9, At3g20160, At3g29430, At3g32040, SPS1]: (2E,6E)-farnesyl diphosphate + isopentenyl diphosphate = diphosphate + geranylgeranyl diphosphate
   note: natural substrates
   ids: KEGG R02061,R05555; MetaCyc FARNESYLTRANSTRANSFERASE-RXN,RXN0-5180; SABIO-RK 2078; BRENDA BR47565
-  (EC 1.14.20): fusicocca-2,10(14)-diene-8beta,16-diol + 2-oxoglutarate + dioxygen = 8beta-hydroxyfusicocca-1,10(14)-diene-16-al + succinate + CO2 + H2O
   note: natural substrates
   ids: MetaCyc RXN-15600
-  (EC 1.1.1): fusicocca-1,10(14)-diene-8beta,16-diol + NADP+ = 8beta-hydroxyfusicocca-1,10(14)-diene-16-al + NADPH + H+
   note: natural substrates
   ids: MetaCyc RXN-15601
-  (EC 1.1.1): fusicocca-1,10(14)-diene-8beta,16-diol + NAD+ = 8beta-hydroxyfusicocca-1,10(14)-diene-16-al + NADH + H+
   note: natural substrates
   ids: MetaCyc RXN-15601_WOP
- no enzyme assigned: fusicocca-1,10(14)-diene-8beta,16-diol = fusicoccin P
   note: natural substrates
   ids: MetaCyc RXN-15602
-  (EC 2.5.1): fusicoccin P + prenyl diphosphate = fusicoccin J + diphosphate
   note: natural substrates
   ids: MetaCyc RXN-15603
- fusicocca-2,10(14)-diene synthase (EC 4.2.3.43): geranylgeranyl diphosphate = fusicocca-2,10(14)-diene + diphosphate
   note: natural substrates
   ids: KEGG R09123; MetaCyc RXN-10632; BRENDA BR49050
- no enzyme assigned: fusicoccin J = fuscicoccin A
   note: natural substrates
   ids: MetaCyc RXN-15604
- no enzyme assigned: fusicocca-2,10(14)-diene = fusicocca-2,10(14)-diene-8beta,16-diol
   note: natural substrates
   ids: MetaCyc RXN-15599
Gene names in square brackets are Swiss-Prot proteins with that EC number.

Pathway: fusicoccin A biosynthesis (MetaCyc pathway; reactions matched in BKMS-react)